XMP biosynthesis via salvage pathway in Vibrio cholerae serotype O1 (strain ATCC 39541 / Classical Ogawa 395 / O395)

Class: Purine metabolism

Sub-pathway: XMP from xanthine
Step 1 of 1: Xanthine-guanine phosphoribosyltransferase, gene gpt (VC0395_A1867), UniProt A5F5Y8, EC 2.4.2.-, 2.4.2.22
  guanine + 5-phospho-alpha-D-ribose 1-diphosphate => GMP + diphosphate [RHEA:25424]
  xanthine + 5-phospho-alpha-D-ribose 1-diphosphate => XMP + diphosphate [RHEA:10800]
  hypoxanthine + 5-phospho-alpha-D-ribose 1-diphosphate => IMP + diphosphate [RHEA:17973]
  Cofactors: Mg(2+)
  Location: Cell inner membrane; Peripheral membrane protein
  Evidence for the pathway: by sequence model
